Curated chemical-gene interactions, Comparative Toxicogenomics Database
Organism: Homo sapiens

The compound binds to protein:
- SOD1 (PMID 29649360)

Interactions in context:
- [1,2-dilauroylphosphatidylcholine co-treated with the compound co-treated with Phosphatidylserines co-treated with Sodium Cholate] results in increased activity of CYP3A4 protein (PMID 1627548)
- LCAT protein binds to the compound (PMID 16780378)
- the compound inhibits the reaction [[Ascorbic Acid co-treated with Copper Sulfate] results in decreased activity of PON1 protein] (PMID 12871208)
- [the compound co-treated with 1,2-dioleoyloxy-3-(trimethylammonium)propane] binds to SOD1 protein (PMID 29649360)
- [the compound co-treated with 1,2-dioleoyloxy-3-(trimethylammonium)propane] promotes the reaction [SOD1 protein binds to SOD1 protein] (PMID 29649360)
- [the compound co-treated with dioleoylphosphatidic acid] binds to SOD1 protein (PMID 29649360)
- [the compound co-treated with dioleoylphosphatidic acid] binds to SOD1 protein mutant form (PMID 29649360)
- [the compound co-treated with dioleoylphosphatidic acid] promotes the reaction [SOD1 protein binds to SOD1 protein] (PMID 29649360)
- [the compound co-treated with dioleoylphosphatidic acid] promotes the reaction [SOD1 protein mutant form binds to SOD1 protein mutant form] (PMID 29649360)
- the compound promotes the reaction [SOD1 protein binds to SOD1 protein] (PMID 29649360)

Effects on cell and tissue processes:
- the compound results in increased DNA transport, in Lung, Epithelial Cells, Cell Line, Tumor (PMID 21171618)
- the compound results in increased DNA transport, in Hep G2 Cells (PMID 21171618)
- [the compound co-treated with 1,2-dioleoyloxy-3-(trimethylammonium)propane] promotes the reaction [[SOD1 protein binds to SOD1 protein] which results in increased positive regulation of amyloid fibril formation] (PMID 29649360)
- [the compound co-treated with dioleoylphosphatidic acid] promotes the reaction [[SOD1 protein binds to SOD1 protein] which results in increased positive regulation of amyloid fibril formation] (PMID 29649360)
- [the compound co-treated with dioleoylphosphatidic acid] promotes the reaction [[SOD1 protein mutant form binds to SOD1 protein mutant form] which results in increased positive regulation of amyloid fibril formation] (PMID 29649360)
- [the compound co-treated with 1,2-dioleoyloxy-3-(trimethylammonium)propane] promotes the reaction [[SOD1 protein binds to SOD1 protein] which results in increased positive regulation of protein oligomerization] (PMID 29649360)
- [the compound co-treated with dioleoylphosphatidic acid] promotes the reaction [[SOD1 protein binds to SOD1 protein] which results in increased positive regulation of protein oligomerization] (PMID 29649360)
- [the compound co-treated with dioleoylphosphatidic acid] promotes the reaction [[SOD1 protein mutant form binds to SOD1 protein mutant form] which results in increased positive regulation of protein oligomerization] (PMID 29649360)
- the compound promotes the reaction [[SOD1 protein binds to SOD1 protein] which results in increased positive regulation of protein oligomerization] (PMID 29649360)

Compound: 1,2-oleoylphosphatidylcholine (MeSH C017251)
